AT4G02650, putative clathrin assembly protein (Arabidopsis thaliana)

Lipid-related gene in the LIPID MAPS Proteome Database (LMP011184). Gene ID 828212. UniProt Q8GX47.

Synonyms: T10P11.8; T10P11_8
Alternate names: putative clathrin assembly protein
Similarity: Contains 1 ENTH (epsin N-terminal homology) domain. {ECO:0000255 PROSITE-ProRule:PRU00243}.
Subcellular Location: Membrane, clathrin-coated pit {ECO:0000250}. Golgi apparatus {ECO:0000250}. Cytoplasmic vesicle, clathrin- coated vesicle {ECO:0000250}. Note=Colocalized with clathrin in the Golgi area. {ECO:0000250}.
GO function: 1-phosphatidylinositol binding (IEA)
GO process: clathrin coat assembly (IEA); endocytosis (IEA)
GO component: clathrin coat (IEA); coated pit (IEA); cytoplasmic vesicle (IEA); Golgi apparatus (IEA)
Domains: AP180 N-terminal homology (ANTH) domain; ENTH_VHS; Epsin-like_N; Phosphoinositide-binding clathrin adaptor, domain 2